Reaction: Extracellular lipopolysaccharide group O:11 with a very long O antigen polysaccharide (MNXM1092080) + undecaprenyl diphosphate (MNXM1364680) = Periplasmic O antigen group O:11 polysaccharide with a very long chain length (100 repeat units) (MNXM1092288) + Core oligosaccharide lipid A (MNXM47647)
Not balanced or not checked.
Compounds:
- Extracellular lipopolysaccharide group O:11 with a very long O antigen polysaccharide (MNXM1092080; biggM:LPS11_VL)
- undecaprenyl diphosphate (MNXM1364680; chebi:53042), C55H92O7P2, charge 0, SMILES CC(C)=CCCC(C)=CCCC(C)=CCCC(C)=CCCC(C)=CCCC(C)=CCCC(C)=CCCC(C)=CCCC(C)=CCCC(C)=CCCC(C)=CCOP(=O)(O)OP(=O)(O)O
- Periplasmic O antigen group O:11 polysaccharide with a very long chain length (100 repeat units) (MNXM1092288; biggM:OA11_VL)
- Core oligosaccharide lipid A (MNXM47647; biggM:colipa), C176H307N2O100P4, charge -7, SMILES CCCCCCCCCCCCCC(=O)OC(CCCCCCCCCCC)CC(=O)OC1C(NC(=O)CC(CCCCCCCCCCC)OC(=O)CCCCCCCCCCC)C(OCC2OC(OP(=O)([O-])O)C(NC(=O)CC(O)CCCCCCCCCCC)C(OC(=O)CC(O)CCCCCCCCCCC)C2O)OC(COC2(C(=O)[O-])CC(OC3(C(=O)[O-])CC(OC4(C(=O)[O-])CC(O)C(O)C(C(O)CO)O4)C(OC4OC(C)C(O)C(O)C4O)C(C(O)CO)O3)C(OC3OC(C(O)CO)C(OP(=O)([O-])O)C(OC4OC(C(O)COC5OC(C(O)CO)C(O)C(O)C5O)C(OP(=O)([O-])O)C(OC5OC(COC6OC(CO)C(O)C(O)C6O)C(O)C(OC6OC(CO)C(O)C(O)C6OC6OC(COC7OC(C(O)CO)C(O)C(O)C7O)C(O)C(O)C6O)C5O)C4O)C3O)C(C(O)CO)O2)C1OP(=O)([O-])O

The same reaction in each source database:
- BiGG: H+ + Undecaprenyl diphosphate + Extracellular lipopolysaccharide group O:11 with a very long O antigen polysaccharide = Core oligosaccharide lipid A + Periplasmic O antigen group O:11 polysaccharide with a very long chain length (100 repeat units)

Names: Very long O-antigen consisting of 100 repeat units group O:11 to lipopolysaccharide ligase

Source identifiers: BiGG OA11LVL
MetaNetX MNXR159831
